Organism: Methanocaldococcus jannaschii (strain ATCC 43067 / DSM 2661 / JAL-1 / JCM 10045 / NBRC 100440) (Methanococcus jannaschii)

Member: Anhydromevalonate phosphate decarboxylase, gene MJ1133, UniProt Q58533, EC 4.1.1.126
  (2E)-3-methyl-5-phosphooxypent-2-enoate + H(+) => isopentenyl phosphate + CO2 [RHEA:78971]
  Cofactors: prenylated FMN, Mn(2+)
  Function: Catalyzes the conversion of trans-anhydromevalonate 5-phosphate (tAHMP) into isopentenyl phosphate (By similarity). Involved in the archaeal mevalonate (MVA) pathway, which provides fundamental precursors for isoprenoid biosynthesis, such as isopentenyl diphosphate (IPP) and dimethylallyl diphosphate (DMAPP) (By similarity).
  Evidence for the pathway: by similarity
Member: Phosphomevalonate dehydratase large subunit, gene MJ1313, UniProt Q58709, EC 4.2.1.182
  (R)-5-phosphomevalonate => (2E)-3-methyl-5-phosphooxypent-2-enoate + H2O [RHEA:78975]
  Cofactors: [4Fe-4S] cluster
  Function: Component of a hydro-lyase that catalyzes the dehydration of mevalonate 5-phosphate (MVA5P) to form trans-anhydromevalonate 5-phosphate (tAHMP) (By similarity). Involved in the archaeal mevalonate (MVA) pathway, which provides fundamental precursors for isoprenoid biosynthesis, such as isopentenyl diphosphate (IPP) and dimethylallyl diphosphate (DMAPP) (By similarity).
  Evidence for the pathway: by similarity
Member: Phosphomevalonate dehydratase small subunit, gene MJ1407, UniProt Q58802, EC 4.2.1.182
  (R)-5-phosphomevalonate => (2E)-3-methyl-5-phosphooxypent-2-enoate + H2O [RHEA:78975]
  Function: Component of a hydro-lyase that catalyzes the dehydration of mevalonate 5-phosphate (MVA5P) to form trans-anhydromevalonate 5-phosphate (tAHMP). Involved in the archaeal mevalonate (MVA) pathway, which provides fundamental precursors for isoprenoid biosynthesis, such as isopentenyl diphosphate (IPP) and dimethylallyl diphosphate (DMAPP).
  Evidence for the pathway: by sequence model

Sub-pathway: isopentenyl diphosphate from (R)-mevalonate
Step 1 of 3: Mevalonate kinase, gene mvk (MJ1087), UniProt Q58487, EC 2.7.1.36
  (R)-mevalonate + ATP = (R)-5-phosphomevalonate + ADP + H(+) [RHEA:17065] PMID:10497066, PMID:12880770
  Cofactors: Mg(2+)
  Regulation: Farnesyl- and geranyl-pyrophosphates are competitive inhibitors. Slightly inhibited by high concentration of ATP.
  Location: Cytoplasm
  Function: Catalyzes the phosphorylation of (R)-mevalonate (MVA) to (R)-mevalonate 5-phosphate (MVAP). Functions in the mevalonate (MVA) pathway leading to isopentenyl diphosphate (IPP), a key precursor for the biosynthesis of isoprenoid compounds such as archaeal membrane lipids.
  Evidence for the pathway: by sequence model

Pathway: isopentenyl diphosphate biosynthesis via mevalonate pathway (isoprenoid biosynthesis) in Methanocaldococcus jannaschii (strain ATCC 43067 / DSM 2661 / JAL-1 / JCM 10045 / NBRC 100440) (Methanococcus jannaschii).
